The DUF2919 (PF11143) Family (TC 9.B.127)

Transporter Classification Database family. Class 9: Incompletely Characterized Transport Systems; subclass 9.B: Putative transport proteins. 5 transport systems.

9.B.127.1.1  YfeZ of 149aas; 4 TMSs (DUF2919 family of unknown function)
  Example: YfeZ of E. coli (P76538) [Bacteria]
  Protein: yfeZ (P76538) - Inner membrane protein YfeZ - Escherichia coli (strain K12) - 4 TMS - Cell inner membrane / Multi-pass membrane protein
  PMIDs: 9278503, 16738553, 15919996
  Pfam: PF11143

9.B.127.1.2  DUF2919 family protein of 159 aas and 4 TMSs
  Example: DUF2919 protein of Salmonella enterica
  Protein: WP_080060548.1 - DUF2919 family protein - Salmonella enterica - 4 TMS

9.B.127.1.3  DUF2919 protein of 164 aas and 4 TMSs
  Example: DUF2919 protein of E. coli
  Protein: A7ZGK4 - Uncharacterized protein - Escherichia coli O139:H28 (strain E24377A / ETEC) - 4 TMS

9.B.127.2.1  Hypothetical protein of 157aas; 4 TMSs
  Example: HP of Rheinheimera nanhaiensis (I1DTK3) [Bacteria]
  Protein: I1DTK3 - Uncharacterized protein - Rheinheimera nanhaiensis E407-8 - 4 TMS

9.B.127.2.2  DUF2919 domain-containing proteinof 149 aas and 4 TM
  Example: DUF2919 protein of Shewanella baltica
  Protein: WP_014620776.1 - DUF2919 domain-containing protein - Shewanella baltica - 4 TMS